GMPPA (GDP-mannose pyrophosphorylase A)
Signalling relations curated in SPIKE. Organism: Homo sapiens.

Interacts with: CCNK (IP) [PMID 16713569]; GMPPB (IP) [PMID 16189514]